Relations of Homo sapiens XBP1 in Comparative Toxicogenomics Database, through Pathway Commons
Gene-to-gene relations here were derived automatically, often by joining two papers through a shared chemical. They need not mean that one gene acts on the other.

XBP1 catalyses a step that precedes the step catalysed by IL1B [PMID 21138464].
XBP1 changes the state of AKT1 [PMID 36306618]; ATP5PF [PMID 15949477, 21138464]; BCL2 [PMID 17136320, 21138464]; BID [PMID 19464277, 21138464, 23660334]; CASP1 [PMID 30796460]; CASP3 [PMID 19464277, 21138464, 23660334, 25568320, 26884717]; CCL2 [PMID 28973481]; CXCL8 [PMID 28973481]; EIF2S1 [PMID 24053669, 25568320]; ICAM1 [PMID 28973481]; IL1B [PMID 30796460]; IL2 [PMID 21138464, 22429591]; MMP2 [PMID 11929863, 17561096, 21138464]; PARP1 [PMID 21138464, 24100277]; PIK3R1 [PMID 36306618]; PRNP [PMID 19697239, 21138464]; PTK2 [PMID 16124896, 17888894, 19464277, 21138464, 22440610, 22710416 and 2 more]; TP53 [PMID 17136320, 21138464, 22886373].
XBP1 controls consumption of ethanol [PMID 21138464].
XBP1 controls expression of ACE [PMID 28973481]; AGT [PMID 28973481]; AGTR1 [PMID 28973481]; CASP1 [PMID 30796460]; DDIT3 [PMID 24053669]; GSDMD [PMID 30796460]; HIF1A [PMID 28973481]; HSPA5 [PMID 31022492]; ITGA2 [PMID 36306618]; NLRP3 [PMID 30796460]; PYCARD [PMID 30796460]; SELE [PMID 28973481].
XBP1 controls production of reactive oxygen species [PMID 21138464].
XBP1 has its expression controlled by ATF6 [PMID 10958673, 27323860, 35033536]; BCL2L1 [PMID 23885834]; ERN1 [PMID 22543052]; INS; MGAT5 [PMID 17031849]; MIR384 [PMID 26864693]; NOG [PMID 27188386]; NR4A1 [PMID 24515801]; SFTPC; SIRT1 [PMID 30796460]; TBX21 [PMID 20068169]; TP53 [PMID 19946333].
XBP1 has its state changed by ABCB1 [PMID 15112361, 19017364, 19428936, 22115781]; ABCC1 [PMID 12018890, 22922937, 23052202]; ADIPOQ [PMID 19081562, 20068169, 25721606]; AGL [PMID 24700805, 31022492]; AHCY [PMID 18487201, 27064126]; AHR [PMID 8738555, 31022492]; AKR1C3 [PMID 19010312, 20036328, 20068169, 21910479, 23885834, 25721606]; AKR7A2 [PMID 21910479, 23885834]; ALB [PMID 11961005, 23885834]; ALOX5 [PMID 10698703, 23885834]; AOC3 [PMID 16081681, 23885834]; APP [PMID 12192006, 23885834, 24276282]; AQP7 [PMID 11972053, 22215663, 32406909]; AQP9 [PMID 11972053, 15336539, 16968895, 19100828, 19341753, 22215663 and 4 more]; AS3MT [PMID 22215663, 28537708, 32406909]; ATP7A [PMID 23885834, 29058724]; BMP15 [PMID 20068169, 22366471, 25721606]; BMP2 [PMID 20068169, 23313114, 25721606]; CAT [PMID 7491977, 9825118, 11297530, 11641398, 18930813, 19231354 and 7 more]; CGA [PMID 19501113, 20068169, 20378682, 22451503, 25721606]; CGB3 [PMID 8263139, 18191855, 19368227, 20068169, 20130263, 22429990 and 3 more]; CGB5 [PMID 8263139, 18191855, 19368227, 20068169, 20130263, 22429990 and 3 more]; CGB8 [PMID 8263139, 18191855, 19368227, 20068169, 20130263, 22429990 and 3 more]; COMT [PMID 15288375, 20068169, 25721606]; CSF2 [PMID 23885834, 37871686].
XBP1 has its state changed by CSF3 [PMID 22922937, 22940758]; CTSL [PMID 22215663, 23968587, 32406909]; CYP19A1 [PMID 9435150, 16024248, 16030167, 16054388, 16569475, 20068169 and 5 more]; CYP1A1 [PMID 20068169, 22086975, 22445861, 23885834, 25061110, 25721606 and 1 more]; CYP1A2 [PMID 22086975, 22445861, 23885834, 25061110]; CYP2B6 [PMID 22210228, 29698620]; CYP2C19 [PMID 9714305, 18951912, 20068169, 25721606, 30500380]; CYP2C9 [PMID 23885834, 25061110]; CYP2D6 [PMID 21402134, 23885834, 24053669, 25061110]; CYP2E1 [PMID 15051535, 23885834, 24053669, 25061110]; CYP3A4 [PMID 18951912, 21402134, 22210228, 23885834, 24053669, 25061110 and 2 more]; CYP3A5 [PMID 21402134, 24053669]; CYP4A11 [PMID 23885834, 25061110]; DCXR [PMID 23885834, 28595002]; DDC [PMID 11445284, 27064126]; DEK [PMID 27064126, 28558019, 31022492]; ERN1; ESR1 [PMID 16061840, 20068169, 25721606, 31022492, 31520823]; ESRRA [PMID 20068169, 20351196, 25721606]; FAM66C [PMID 31022492, 34418280]; FGF21 [PMID 15902306, 31022492]; FGF8 [PMID 20068169, 25721606]; FGF9 [PMID 20068169, 22798350, 25721606]; FLOT1 [PMID 22245057, 22669515]; FLOT2 [PMID 22245057, 22669515].
XBP1 has its state changed by FSHB [PMID 8263139, 17028438, 18535249, 19081562, 19501113, 20068169 and 13 more]; G3BP1 [PMID 31022492, 35945655]; GCLC [PMID 18556457, 30796460]; GDF9 [PMID 20068169, 22366471, 25721606]; GH1 [PMID 17311540, 17324600, 27064126]; GPX1 [PMID 8824885, 23885834]; GSTO1 [PMID 16930657, 22215663, 32406909]; HNF1B [PMID 31022492, 32623698]; HSD17B1 [PMID 16054388, 18855374, 20068169, 25721606]; HSD17B12 [PMID 16166196, 17280614, 17641292, 20068169, 25721606]; HSD17B2 [PMID 16054388, 20068169, 25721606]; HSD17B4 [PMID 16054388, 20068169, 25721606]; HSD17B7 [PMID 16054388, 20068169, 25721606]; HTN3 [PMID 18975018, 23885834]; IAPP [PMID 23793354, 23885834]; IFNG [PMID 23885834, 24518246]; IGF1 [PMID 17656051, 19081562, 20068169, 21239528, 21315524, 22798350 and 7 more]; IGF2 [PMID 20068169, 24055520, 25721606]; IL13 [PMID 23885834, 24518246]; IL1B [PMID 10802230, 23885834]; INS [PMID 3511099, 7956951, 8725009, 8895337, 9589670, 11162573 and 22 more]; KCND2 [PMID 31022492, 34418280]; LHB [PMID 8263139, 19394185, 20068169, 23433069, 25721606]; LPL [PMID 20628023, 31022492]; MIR23B [PMID 31022492, 34418280].
XBP1 has its state changed by MPO [PMID 1666626, 18951912, 24053669, 26262998]; MTHFR [PMID 7647779, 19646848, 27064126]; NAMPT [PMID 20068169, 23315983, 25721606]; NAT2 [PMID 31022492]; NQO1 [PMID 9343371, 15044633, 23885834]; NR0B2 [PMID 22062806, 31022492]; NR1I2 [PMID 24204015, 26616219, 31022492]; NUPR1 [PMID 16822955, 31022492]; NUS1 [PMID 33812996]; PKM [PMID 22574221, 31022492]; PNP [PMID 12928150, 19248796, 22215663, 32406909]; PON2 [PMID 16185677, 31022492]; POR [PMID 20561902, 21215309, 23885834, 25061110, 27558805, 29058724]; PPARA [PMID 20404010, 31022492]; PPARG [PMID 31022492, 32623698]; PRDX1 [PMID 23885834]; PRKCD [PMID 23885834, 25523949]; PRL [PMID 2943108, 12650681, 20068169, 25721606]; PRNP [PMID 17112476, 23885834]; RBP4 [PMID 31022492, 31228551]; RETN [PMID 14671216, 31022492]; RNASEL [PMID 24651439, 31022492]; SGK2 [PMID 24204015, 31022492]; SIRT1 [PMID 30796460]; SIRT6 [PMID 23885834, 36356655].
XBP1 has its state changed by SIRT7 [PMID 24210820]; SLC22A1 [PMID 19017364, 19428936, 22115781, 24947867]; SLC2A1 [PMID 17064664, 21265952, 22922937, 23615963, 31022492]; SLC38A2 [PMID 22215663]; SLC39A8 [PMID 18556457, 30796460]; SLC45A4 [PMID 23885834, 29058724]; SLC5A1 [PMID 23927891, 31022492]; SLCO1A2 [PMID 19017364, 19428936, 22115781, 24947867]; SLCO1B1 [PMID 16479312, 19017364, 19428936, 22115781, 22215663, 24947867 and 1 more]; SLCO1B3 [PMID 19017364, 19428936, 22115781, 24947867]; SLCO2A1 [PMID 19017364, 19428936, 22115781, 24947867]; SLCO2B1 [PMID 19017364, 19285480, 19428936, 22115781, 24947867, 25295624 and 1 more]; SLCO5A1 [PMID 19017364, 19428936, 22115781, 24947867]; SMOX [PMID 18951912, 23707493]; SNCA [PMID 23885834]; SOD1 [PMID 8824885, 23885834]; SOD2 [PMID 10464329, 11297530, 12538496, 16162655, 16910777, 18930813 and 5 more]; SP1 [PMID 18556457, 30796460]; SULT1E1 [PMID 20068169, 25721606]; TBC1D1 [PMID 18931681, 32369900]; TBX21 [PMID 20068169]; TGFB1 [PMID 18635743, 20068169, 25721606]; TNF [PMID 7534305, 7956951, 9374527, 10802230, 12723939, 16030167 and 7 more]; VEGFA [PMID 23885834, 31162603]; YWHAZ [PMID 31022492, 35945655].
XBP1 is affected by (+)-catechin [PMID 24763279]; (R,R,R)-alpha-tocopherol [PMID 20686688]; 17beta-estradiol [PMID 14605097, 16009131, 20068169, 25321415, 25721606, 31614463 and 1 more]; 18alpha-glycyrrhetinic acid [PMID 29444456]; 2,2',4,4'-Tetrabromodiphenyl ether [PMID 19095052, 22543052, 25614096]; 2,4-dichlorophenol [PMID 25160872, 27853103]; 2-hydroxylinoleic acid [PMID 32397857]; 4,4'-sulfonyldiphenol [PMID 31601247]; 4-hydroxyphenyl retinamide [PMID 17353921]; 4-phenylbutyric acid [PMID 20165829, 25295624, 27638906, 28245985, 29444456, 30796460 and 1 more]; 5-chloro-7-iodoquinolin-8-ol [PMID 36396104]; 5-fluorouracil [PMID 15205334]; 8-Br-cAMP [PMID 22079614]; AM-251 [PMID 16500647]; Aloe emodin [PMID 22210228]; Arsenic Trioxide [PMID 21145380, 22922937, 22959511, 23883479, 24157283, 34091186]; CGP 52608 [PMID 28238834]; Calcimycin [PMID 19428936]; Chitosamine [PMID 19383982, 20165829, 30602124, 33812996]; Copper [PMID 20971185]; D-penicillamine [PMID 19722195]; Delta(9)-tetrahydrocannabinol [PMID 26504004, 31054322]; Dithiothreitol [PMID 23123503, 34244458]; Glucosamine [PMID 19383982, 20165829, 30602124, 33812996]; Glucose [PMID 31022492].
XBP1 is affected by Indeno[1,2,3-cd]pyrene [PMID 32251684]; L-BMAA [PMID 27748814]; Mycotrienin II [PMID 17917237]; N-acetyl-L-cysteine [PMID 19722195, 21138464, 27511942]; N-benzyloxycarbonyl-L-leucyl-L-leucyl-L-leucinal [PMID 27638906]; N-methyl-4-phenylpyridinium [PMID 24810058]; Nodularin [PMID 27061667]; Pachymic acid [PMID 35524978]; Resveratrol [PMID 17914584, 20198347, 30796460, 32334435]; Riluzole [PMID 30280407]; Rosiglitazone [PMID 20816668, 25596134]; SR 144528 [PMID 31054322]; Silver [PMID 22245057]; Sodium iodate [PMID 24053669]; T-2 toxin [PMID 31170431, 31863870]; Trienomycin A [PMID 17917237]; acrolein [PMID 18951912, 32699268]; acrylamide [PMID 32763439]; afimoxifene [PMID 21233418]; aflatoxin B1 [PMID 27153756]; all-trans-retinoic acid [PMID 17031849, 19960509, 33167477]; alpha-pinene [PMID 32699268]; amiodarone [PMID 19774075, 25295624, 28962527, 35641671, 36586010]; amosite asbestos [PMID 23885834]; antimycin A [PMID 33512557].
XBP1 is affected by aristolochic acid A [PMID 22445861, 33212167]; arsenite(3-) [PMID 22215663, 32406909]; atrazine [PMID 22378314]; benzene [PMID 20359517]; benzo[a]pyrene [PMID 21632981, 32234424, 35641671]; benzo[a]pyrene diol epoxide I [PMID 19150397]; benzoates [PMID 29472718]; bexarotene [PMID 17178900]; bilirubin IXalpha [PMID 27578021]; bisphenol A [PMID 25181051, 28938450, 33221593, 35461921, 36306618, 36670177]; boric acid [PMID 27587023]; bortezomib [PMID 18723477, 22262760]; brefeldin A [PMID 18723477, 27358234]; bupropion [PMID 21354251]; busulfan [PMID 35641671]; butan-1-ol [PMID 29432896]; butanal [PMID 26079696]; cadmium dichloride [PMID 19426795, 21908765, 25596134, 29444456, 30796460, 33813002]; cannabidiol [PMID 26504004]; carbamazepine [PMID 25979313]; carbaryl [PMID 27829164]; casticin [PMID 27862857]; cerium [PMID 35641671]; cerulenin [PMID 17283163]; chloroacetaldehyde [PMID 25596134].
XBP1 is affected by chloropicrin [PMID 26352163]; chlorpyrifos [PMID 27993609]; cidofovir anhydrous [PMID 25596134]; cisplatin [PMID 19561079, 21151649, 25596134, 27392435, 37561086]; clodronic acid [PMID 25596134]; cobalt dichloride [PMID 19320972]; copper(II) sulfate [PMID 19549813]; curcumin [PMID 29723631]; cyclosporin A [PMID 25270620, 25596134, 35033536]; deguelin [PMID 33512557]; desferrioxamine B [PMID 32283200]; dichloromethane [PMID 20359517]; dimethylarsinic acid [PMID 23221991]; dioxygen [PMID 25596134]; disodium selenite [PMID 18175754]; dorsomorphin [PMID 27188386, 35524978]; doxorubicin [PMID 15205334]; entinostat [PMID 26272509, 27188386]; estrogen [PMID 21233418]; ethylbenzene [PMID 20359517]; exendin-4 [PMID 30253173]; fenofibrate [PMID 25596134]; fenpyroximate [PMID 33512557]; ferric ammonium citrate [PMID 32283200]; fluoride salt [PMID 20709135].
XBP1 is affected by gemcitabine [PMID 21525939]; geraniol [PMID 27683099]; glutathione [PMID 24515801]; glycine [PMID 27064126]; graphene oxide [PMID 33973267]; hexadecanoic acid [PMID 32283200, 32369900]; homocysteine [PMID 19960509, 22964297, 27064126]; hydrogen peroxide [PMID 23885834]; hydroquinone [PMID 24053669, 32334435]; hydroxychloroquine [PMID 28863153]; ibuprofen [PMID 25596134]; ifosfamide [PMID 25596134]; indometacin [PMID 17401462, 28201806]; lanthanum atom [PMID 18773883]; leflunomide [PMID 28988120]; linuron; lipopolysaccharide [PMID 28245985, 31217279]; luteolin [PMID 32407927]; menadione [PMID 20044591]; metformin [PMID 29309887, 36764371]; methamphetamine [PMID 19564919, 27323860]; methotrexate [PMID 28863153]; methylmercury chloride [PMID 23179753, 27188386, 28001369]; nefazodone [PMID 27613715]; nilotinib [PMID 23883479].
XBP1 is affected by o-xylene [PMID 20359517]; ochratoxin A [PMID 30559759]; oleic acid [PMID 32369900]; orlistat [PMID 17283163]; ozone [PMID 32699268]; paclitaxel [PMID 29309887]; paracetamol [PMID 21420995, 33387578]; paraquat [PMID 34097952, 35641671]; patulin [PMID 21844328, 25577197]; picene [PMID 32251684]; picoxystrobin [PMID 33512557]; pinostrobin [PMID 37777166]; potassium iodide [PMID 24231001]; prallethrin [PMID 20143881]; progesterone [PMID 18037150]; pyrazinecarboxamide [PMID 28063906]; quercetin [PMID 19017364, 19428936, 21632981, 22115781, 30152185]; reactive oxygen species [PMID 25800948]; ribonucleotide; rimonabant [PMID 21525939, 31054322]; rotenone [PMID 26864693, 27345029, 32189544, 36586010]; sertraline [PMID 24865413]; silicon dioxide [PMID 22245057, 25895662]; silver molecular entity [PMID 29306025]; sirolimus [PMID 22215663].
XBP1 is affected by sodium arsenite [PMID 19822182, 23221991, 28595984, 28973481, 34032870, 36586010]; sodium fluoride [PMID 24231001, 30633982]; sorafenib [PMID 17548474]; sulfasalazine [PMID 28863153]; sulforaphane [PMID 22922937, 36670177]; sulfur dioxide [PMID 32248990]; sulindac [PMID 11906190]; sunitinib [PMID 31533062]; tamibarotene [PMID 17229644]; temozolomide [PMID 31758290]; thapsigargin [PMID 15131590, 17353921, 17917237, 18477628, 18773883, 19428936 and 23 more]; thifluzamide [PMID 33512557]; toluene [PMID 20359517]; tributylstannane [PMID 23743301]; trichloroethene [PMID 20359517, 33387578]; trichostatin A [PMID 24935251, 28542535]; trierixin [PMID 17917237]; tunicamycin [PMID 16330322, 17917237, 18477628, 19135031, 20015086, 20554909 and 25 more]; urethane [PMID 28818685]; usnic acid [PMID 25870318]; valproic acid [PMID 17292431, 25979313, 29154799]; vanillic acid [PMID 36764371]; volatile organic compound [PMID 32699268]; withaferin A [PMID 21266191]; zearalenone [PMID 28965971].
XBP1 is in a complex with ACE; AGT; AGTR1; ESR1; G3BP1; HIF1A; NCOA3; RORA; SIRT1.